phosphatidyl-N-methylethanolamine (Homo sapiens): relations recorded in HumanCyc
These relations were computed from reaction records, so a cited paper may support only one of the underlying steps.

phosphatidyl-N-methylethanolamine is produced from S-adenosyl-L-methionine zwitterion; phosphatidylethanolamine.